Relations of Homo sapiens EHMT2 in Comparative Toxicogenomics Database, through Pathway Commons
Pathway Commons computed the links between genes from records about chemicals. Many just mean that two genes share a chemical or a treatment in the cited papers.

EHMT2 controls expression of H2AX [PMID 29391238]; MPG [PMID 33378118]; PARP1 [PMID 33378118]; XRCC1 [PMID 33378118].
EHMT2 has its expression controlled by EGF [PMID 28787001]; FGF2 [PMID 37664457]; NOG [PMID 27188386].
EHMT2 has its state changed by ABCB1 [PMID 15861398, 17124180]; ABCG2 [PMID 17124180, 19232821]; AKR1B1 [PMID 17124180, 37257577]; SLC22A4 [PMID 17124180, 37453608]; SLC22A5 [PMID 17124180, 37453608]; SLC29A4 [PMID 17124180, 37453608]; SLC9A1 [PMID 17124180].
EHMT2 is affected by 17beta-estradiol [PMID 32030086]; Arsenic [PMID 25304211, 33378118]; Arsenic Trioxide [PMID 22521957]; CGP 52608 [PMID 28238834]; FR900359 [PMID 37730182]; S-(1,2-dichlorovinyl)-L-cysteine [PMID 35811015]; acetylsalicylic acid [PMID 11906190]; afatinib [PMID 28787001]; aflatoxin B1 [PMID 27153756, 30157460]; all-trans-retinoic acid [PMID 33167477]; aristolochic acid A [PMID 33212167]; arsenite(3-) [PMID 18321869]; benzo[a]pyrene [PMID 27901495, 30157460]; bisphenol A [PMID 28765096, 29275510, 31601247, 37567409]; bortezomib [PMID 20977926]; caffeine [PMID 35688186]; carbamazepine [PMID 25979313]; cisplatin [PMID 27392435]; copper(II) sulfate [PMID 19549813]; cyclosporin A [PMID 25562108]; cylindrospermopsin [PMID 24921660]; desferrioxamine B [PMID 23483119]; dicrotophos [PMID 28302478]; dorsomorphin [PMID 27188386]; doxorubicin [PMID 17124180, 29803840].
EHMT2 is affected by hydralazine [PMID 17183730]; hydroquinone [PMID 27979589]; ivermectin [PMID 32959892]; lead(0) [PMID 31636367]; lipopolysaccharide [PMID 35811015]; nickel atom [PMID 16648469]; nickel sulfate [PMID 22714537]; nitric oxide [PMID 23546878]; paracetamol [PMID 29067470, 33387578]; phenylmercury acetate [PMID 26272509, 27188386]; polychlorobiphenyl [PMID 21334430]; potassium dichromate [PMID 29391238]; sepantronium [PMID 28787001]; sodium arsenite [PMID 27217333]; sulindac [PMID 11906190]; urethane [PMID 28818685]; valproic acid [PMID 17183730, 19101580, 23179753, 26272509, 27188386, 28001369 and 1 more]; zearalenone [PMID 32119988].
EHMT2 is in a complex with BIRC5; PDK4; RORA.